Subunit: UGDH
Organism: Homo sapiens

Complexes listed under this subunit:
- UGDH x12 [PDB; PDB:3prj, PDB:4edf, PDB:3tf5, PDB:3ptz, PDB:6c58, PDB:6c4k, PDB:4rjt, PDB:5vr8]